Slc12a1 (MGI:MGI:103150)
Organism: Mus musculus
Type: Gene Ontology causal activity model

Annotated activities:
- Slc12a1 acts causally upstream of or within kidney development [mutant phenotype: PMID 17264314]
- Slc12a1 acts causally upstream of or within urea transmembrane transport [mutant phenotype: PMID 17264314]
- Slc12a1 acts causally upstream of or within positive regulation of calcineurin-NFAT signaling cascade (occurs in kidney loop of Henle medullary thick ascending limb epithelial cell) [mutant phenotype: PMID 21228109]
- Slc12a1 acts causally upstream of or within positive regulation of calcineurin-NFAT signaling cascade [mutant phenotype: PMID 21228109]
- Slc12a1 acts causally upstream of or within cellular hyperosmotic salinity response (occurs in kidney loop of Henle medullary thick ascending limb epithelial cell) [mutant phenotype: PMID 21228109]
- Slc12a1 has protein binding; input PR:000044370 [physical interaction: PMID 24133122]
- Slc12a1 has protein binding; input Stk39 [physical interaction: PMID 12386165, PMID 24133122]
- Slc12a1 has protein binding; input G1JLS7 [physical interaction: PMID 24133122]
- Slc12a1 has protein binding; input Oxsr1 [physical interaction: PMID 12386165]
- Slc12a1 has sodium:potassium:chloride symporter activity [direct assay: PMID 24133122]
Other statements:
- Slc12a1 (located in apical plasma membrane (part of loop of Henle)) [direct assay: PMID 11423561]
- Slc12a1 (located in apical plasma membrane (part of renal tubule epithelium; part of epithelial cell)) [direct assay: PMID 15550389]